Distribution of a Persistent Sodium Current Across theVentricular Wall in Guinea Pigs (CellML model, repository ModelEngineering/ExplorerSB)

Publication: PMID 11073887

This model has been curated and unit-checked and is known to run in COR and PCEnv. This variant is parameterised for the cardiac M CELL.
ABSTRACT: A tetrodotoxin-sensitive persistent sodium current, IpNa, was found in guinea pig ventricular myocytes bywhole-cell patch clamping. This current was characterized in cells derived from the basal left ventricular subendocardium,midmyocardium, and subepicardium. Midmyocardial cells show a statistically significant (P,0.05) smaller IpNathan subendocardial and subepicardial myocytes. There was no significant difference in IpNa current density betweensubepicardial and subendocardial cells. Computer modeling studies support a role of this current in the dispersion ofaction potential duration across the ventricular wall."
The original paper reference is cited below:
Distribution of a persistent sodium current across the ventricular wall in guinea pigs, Bernhard F.A.S. Sakmann, Anthony J. Spindler, Simon M. Bryant, Klaus W. Linz and Denis Noble, 2000, Circulation Research, 87, (10), 910-914. PubMed ID: 11073887

Component membrane
  values: V = -89.1374 millivolt, R = 8314.47 joule per kilomole kelvin, T = 310 kelvin, F = 96485.3 coulomb per mole, Cm = 0.000161 microF, stim_start = 0.1 second, stim_end = 9 second, stim_period = 1 second, stim_duration = 0.003 second, stim_amplitude = -2 nanoA
  i_Stim = {stim_amplitude if time >= stim_start and time <= stim_end and time - stim_start - floor((time - stim_start) / stim_period) * stim_period <= stim_duration; otherwise 0}
  d(V)/dtime = (-1) / Cm * (i_Stim + i_K1 + i_to + i_Kr + i_Ks + i_NaK + i_Na + i_b_Na + i_p_Na + i_Ca_L_Na_cyt + i_Ca_L_Na_ds + i_NaCa_cyt + i_NaCa_ds + i_Ca_L_Ca_cyt + i_Ca_L_Ca_ds + i_Ca_L_K_cyt + i_Ca_L_K_ds + i_b_Ca)
Component reversal_potentials
  values: P_kna = 0.03
  E_Na = R * T / F * ln(Na_o / Na_i)
  E_K = R * T / F * ln(K_o / K_i)
  E_Ks = R * T / F * ln((K_o + P_kna * Na_o) / (K_i + P_kna * Na_i))
  E_Ca = 0.5 * R * T / F * ln(Ca_o / Ca_i)
  E_mh = R * T / F * ln((Na_o + 0.12 * K_o) / (Na_i + 0.12 * K_i))
Component time_independent_potassium_current
  values: K_mk1 = 10 millimolar, g_K1 = 0.2 microS
  i_K1 = g_K1 * K_o / (K_o + K_mk1) * (V - E_K) / (1 + exp((V - E_K - 10) * F * 1.5 / (R * T)))
Component rapid_delayed_rectifier_potassium_current
  g_Kr = Cm * 9.9926 * sqrt(K_o / 5.4)
  i_Kr = g_Kr * xr * 1 / (1 + exp((V + 9) / 22.4)) * (V - E_K)
Component rapid_delayed_rectifier_potassium_current_xr_gate
  values: xr = 1.98e-05
  xr_inf = 1 / (1 + exp((-(V + 21.5)) / 7.5))
  tau_xr = 0.001 / (0.00138 * (V + 14.2) / (1 - exp((-0.123) * (V + 14.2))) + 0.00061 * (V + 38.9) / (exp(0.145 * (V + 38.9)) - 1))
  d(xr)/dtime = (xr_inf - xr) / tau_xr
Component slow_delayed_rectifier_potassium_current
  g_Ks = Cm * 25.3
  i_Ks = g_Ks * xs^2 * (V - E_Ks)
Component slow_delayed_rectifier_potassium_current_xs_gate
  values: xs = 0.0381477
  xs_inf = 1 / (1 + exp((-(V - 1.5)) / 16.7))
  tau_xs = 0.001 / (7.19e-05 * (V + 30) / (1 - exp((-0.148) * (V + 30))) + 0.000131 * (V + 30) / (exp(0.0687 * (V + 30)) - 1))
  d(xs)/dtime = (xs_inf - xs) / tau_xs
Component fast_sodium_current
  values: nachanneldensity = 1075 per microF, gnachannel = 20 microS
  g_Na = nachanneldensity * Cm * gnachannel * (1.26 / (1 + proton / (1000 * 2.5119e-06)) + 0.34) / 1.58
  i_Na = g_Na * m^3 * h * (V - E_mh)
Component fast_sodium_current_m_gate
  values: m = 0.0026891, delta_m = 1e-05 millivolt
  E0_m = V + 41
  alpha_m = {2000 if abs(E0_m) < delta_m; otherwise 200 * E0_m / (1 - exp((-0.1) * E0_m))}
  beta_m = 8000 * exp((-0.056) * (V + 66))
  d(m)/dtime = alpha_m * (1 - m) - beta_m * m
Component fast_sodium_current_h_gate
  values: h = 0.987311, proton = 3.98e-05
  shifth = 32.7 / (1 + proton / 1000 / 2.5119e-06) - 32.18
  alpha_h = 20 * exp((-0.125) * (V + 75 - shifth))
  beta_h = 2000 / (1 + 320 * exp((-0.1) * (V + 75 - shifth)))
  d(h)/dtime = alpha_h * (1 - h) - beta_h * h
Component persistent_sodium_current
  values: g_pna = 0.0029 microS
  i_p_Na = Cm * 1000000 * g_pna * (V - 51.371) / (1 + exp((-(V + 53.9271)) / 7.4751)) / 1000
Component sodium_background_current
  values: g_bna = 0.0006 microS
  i_b_Na = g_bna * (V - E_Na)
Component L_type_Ca_channel
  values: P_Ca_L = 0.11 nanoA per millimolar, P_CaK = 0.002, P_CaNa = 0.01, Km_f2 = 100000 millimolar, Km_f2ds = 0.001 millimolar, R_decay = 20 per second, FrICa = 1
  i_Ca_L_Ca_cyt = (1 - FrICa) * 4 * P_Ca_L * d * f * f2 * (V - 50) * F / (R * T) / (1 - exp((-(V - 50)) * F * 2 / (R * T))) * (Ca_i * exp(100 * F / (R * T)) - Ca_o * exp((-(V - 50)) * F * 2 / (R * T)))
  i_Ca_L_K_cyt = (1 - FrICa) * P_CaK * P_Ca_L * d * f * f2 * (V - 50) * F / (R * T) / (1 - exp((-(V - 50)) * F / (R * T))) * (K_i * exp(50 * F / (R * T)) - K_o * exp((-(V - 50)) * F / (R * T)))
  i_Ca_L_Na_cyt = (1 - FrICa) * P_CaNa * P_Ca_L * d * f * f2 * (V - 50) * F / (R * T) / (1 - exp((-(V - 50)) * F / (R * T))) * (Na_i * exp(50 * F / (R * T)) - Na_o * exp((-(V - 50)) * F / (R * T)))
  i_Ca_L_Ca_ds = FrICa * 4 * P_Ca_L * d * f * f2ds * (V - 50) * F / (R * T) / (1 - exp((-(V - 50)) * F * 2 / (R * T))) * (Ca_i * exp(100 * F / (R * T)) - Ca_o * exp((-(V - 50)) * F * 2 / (R * T)))
  i_Ca_L_K_ds = FrICa * P_CaK * P_Ca_L * d * f * f2ds * (V - 50) * F / (R * T) / (1 - exp((-(V - 50)) * F / (R * T))) * (K_i * exp(50 * F / (R * T)) - K_o * exp((-(V - 50)) * F / (R * T)))
  i_Ca_L_Na_ds = FrICa * P_CaNa * P_Ca_L * d * f * f2ds * (V - 50) * F / (R * T) / (1 - exp((-(V - 50)) * F / (R * T))) * (Na_i * exp(50 * F / (R * T)) - Na_o * exp((-(V - 50)) * F / (R * T)))
  i_Ca_L = i_Ca_L_Ca_cyt + i_Ca_L_K_cyt + i_Ca_L_Na_cyt + i_Ca_L_Ca_ds + i_Ca_L_K_ds + i_Ca_L_Na_ds
Component L_type_Ca_channel_d_gate
  values: d = 0.000144, speed_d = 3
  E0_d = V + 24 - 5
  alpha_d = {120 if abs(E0_d) < 0.0001; otherwise 30 * E0_d / (1 - exp((-E0_d) / 7.2))}
  beta_d = {120 if abs(E0_d) < 0.0001; otherwise 12 * E0_d / (exp(E0_d / (2.5 * 7.2)) - 1)}
  d(d)/dtime = speed_d * (alpha_d * (1 - d) - beta_d * d)
Component L_type_Ca_channel_f_gate
  values: f = 0.999999, speed_f = 0.3, delta_f = 0.0001 millivolt
  E0_f = V + 34
  alpha_f = {25 if abs(E0_f) < delta_f; otherwise 6.25 * E0_f / (exp(E0_f / 5.1) - 1)}
  beta_f = 12 / (1 + exp((-1) * (V + 34) / 5.1))
  d(f)/dtime = speed_f * (alpha_f * (1 - f) - beta_f * f)
Component L_type_Ca_channel_f2_gate
  values: f2 = 0.254433
  d(f2)/dtime = 1 - 1 * (Ca_i / (Km_f2 + Ca_i) + f2)
Component L_type_Ca_channel_f2ds_gate
  values: f2ds = 0.929219
  d(f2ds)/dtime = R_decay * (1 - (Ca_ds / (Km_f2ds + Ca_ds) + f2ds))
Component calcium_background_current
  values: g_bca = 0.00025 microS
  i_b_Ca = g_bca * (V - E_Ca)
Component transient_outward_current
  values: g_to = 0.005 microS, g_tos = 0
  i_to = g_to * (g_tos + s * (1 - g_tos)) * r * (V - E_K)
Component transient_outward_current_s_gate
  values: s = 0.735236
  alpha_s = 0.033 * exp((-V) / 17)
  beta_s = 33 / (1 + exp((-0.125) * (V + 10)))
  d(s)/dtime = alpha_s * (1 - s) - beta_s * s
Component transient_outward_current_r_gate
  values: r = 0
  d(r)/dtime = 333 * (1 / (1 + exp((-(V + 4)) / 5)) - r)
Component sodium_potassium_pump
  values: i_NaK_max = 0.7 nanoA, K_mK = 1 millimolar, K_mNa = 40 millimolar
  i_NaK = i_NaK_max * K_o / (K_mK + K_o) * Na_i / (K_mNa + Na_i)
Component sodium_calcium_exchanger
  values: k_NaCa = 0.00012 nanoA, n_NaCa = 3, d_NaCa = 0, gamma = 0.5, FRiNaCa = 0.001
  i_NaCa_cyt = (1 - FRiNaCa) * k_NaCa * (exp(gamma * (n_NaCa - 2) * V * F / (R * T)) * Na_i^n_NaCa * Ca_o - exp((gamma - 1) * (n_NaCa - 2) * V * F / (R * T)) * Na_o^n_NaCa * Ca_i) / ((1 + d_NaCa * (Ca_i * Na_o^n_NaCa + Ca_o * Na_i^n_NaCa)) * (1 + Ca_i / 0.0069))
  i_NaCa_ds = FRiNaCa * k_NaCa * (exp(gamma * (n_NaCa - 2) * V * F / (R * T)) * Na_i^n_NaCa * Ca_o - exp((gamma - 1) * (n_NaCa - 2) * V * F / (R * T)) * Na_o^n_NaCa * Ca_ds) / ((1 + d_NaCa * (Ca_ds * Na_o^n_NaCa + Ca_o * Na_i^n_NaCa)) * (1 + Ca_ds / 0.0069))
  i_NaCa = i_NaCa_cyt + i_NaCa_ds
Component sarcoplasmic_reticulum_calcium_pump
  values: K_cyca = 0.0003 millimolar, K_xcs = 0.4, K_srca = 0.5 millimolar, alpha_up = 0.4 millimolar per second, beta_up = 0.03 millimolar per second
  K_1 = K_cyca * K_xcs / K_srca
  K_2 = Ca_i + Ca_up * K_1 + K_cyca * K_xcs + K_cyca
  i_up = Ca_i / K_2 * alpha_up - Ca_up * K_1 / K_2 * beta_up
Component calcium_translocation
  i_trans = 50 * (Ca_up - Ca_rel)
Component calcium_release
  values: K_leak_rate = 0.05 per second, K_m_rel = 250 per second, K_m_Ca_cyt = 0.0005 millimolar, K_m_Ca_ds = 0.01 millimolar, ActFrac = 0.0101647, ProdFrac = 0.958446
  VoltDep = exp(0.08 * (V - 40))
  CaiReg = Ca_i / (Ca_i + K_m_Ca_cyt)
  CadsReg = Ca_ds / (Ca_ds + K_m_Ca_ds)
  RegBindSite = CaiReg + (1 - CaiReg) * CadsReg
  ActRate = 0 * VoltDep + 500 * RegBindSite^2
  InactRate = 60 + 500 * RegBindSite^2
  SpeedRel = {5 if V < -50; otherwise 1}
  PrecFrac = 1 - ActFrac - ProdFrac
  d(ActFrac)/dtime = PrecFrac * SpeedRel * ActRate - ActFrac * SpeedRel * InactRate
  d(ProdFrac)/dtime = ActFrac * SpeedRel * InactRate - SpeedRel * 1 * ProdFrac
  i_rel = ((ActFrac / (ActFrac + 0.25))^2 * K_m_rel + K_leak_rate) * Ca_rel
Component extracellular_sodium_concentration
  values: Na_o = 140 millimolar
Component intracellular_sodium_concentration
  values: Na_i = 5.66337 millimolar
  d(Na_i)/dtime = (-1) / (1 * V_i * F) * (i_Na + i_p_Na + i_b_Na + 3 * i_NaK + 3 * i_NaCa_cyt + i_Ca_L_Na_cyt + i_Ca_L_Na_ds)
Component extracellular_calcium_concentration
  values: Ca_o = 2 millimolar
Component extracellular_potassium_concentration
  values: K_o = 4 millimolar
Component intracellular_potassium_concentration
  values: K_i = 138.796 millimolar
  d(K_i)/dtime = (-1) / (1 * V_i * F) * (i_K1 + i_Kr + i_Ks + i_Ca_L_K_cyt + i_Ca_L_K_ds + i_to - 2 * i_NaK)
Component intracellular_calcium_concentration
  values: Ca_i = 5.44e-05 millimolar, Ca_ds = 0.0018991 millimolar, Ca_up = 0.762502 millimolar, Ca_rel = 0.736809 millimolar, Ca_Calmod = 0.0018544 millimolar, Ca_Trop = 0.0012852 millimolar, Calmod = 0.02 millimolar, Trop = 0.05 millimolar, alpha_Calmod = 100000 per millimolar second, beta_Calmod = 50 per second, alpha_Trop = 100000 per millimolar second, beta_Trop = 200 per second, radius = 12 micrometre, length = 74 micrometre, V_ds_ratio = 0.1, V_rel_ratio = 0.1, V_e_ratio = 0.4, V_up_ratio = 0.01, Kdecay = 10 per second
  V_Cell = 3.14159 * (radius / 1000)^2 * length / 1000
  V_i_ratio = 1 - V_e_ratio - V_up_ratio - V_rel_ratio
  V_i = V_Cell * V_i_ratio
  d(Ca_i)/dtime = (-1) / (2 * 1 * V_i * F) * (i_Ca_L_Ca_cyt + i_b_Ca - 2 * i_NaCa_cyt) + Ca_ds * V_ds_ratio * Kdecay + i_rel * V_rel_ratio / V_i_ratio - d(Ca_Calmod)/dtime - d(Ca_Trop)/dtime - i_up
  d(Ca_ds)/dtime = (-1) * i_Ca_L_Ca_ds / (2 * 1 * V_ds_ratio * V_i * F) - Ca_ds * Kdecay
  d(Ca_up)/dtime = V_i_ratio / V_up_ratio * i_up - i_trans
  d(Ca_rel)/dtime = V_up_ratio / V_rel_ratio * i_trans - i_rel
  d(Ca_Calmod)/dtime = alpha_Calmod * Ca_i * (Calmod - Ca_Calmod) - beta_Calmod * Ca_Calmod
  d(Ca_Trop)/dtime = alpha_Trop * Ca_i * (Trop - Ca_Trop) - beta_Trop * Ca_Trop